Equation: sn-3-O-(geranylgeranyl)glycerol 1-phosphate + (2E,6E,10E)-geranylgeranyl diphosphate = 2,3-bis-O-(geranylgeranyl)-sn-glycerol 1-phosphate + diphosphate
Left side:
- sn-3-O-(geranylgeranyl)glycerol 1-phosphate [sn-3-O-(geranylgeranyl)glycerol 1-phosphate(2−)]: CHEBI:57677; formula C23H39O6P, charge -2; SMILES CC(C)=CCC/C(C)=C/CC/C(C)=C/CC/C(C)=C/COC[C@H](O)COP(=O)([O-])[O-]
- (2E,6E,10E)-geranylgeranyl diphosphate [2-trans,6-trans,10-trans-geranylgeranyl diphosphate(3−)]: CHEBI:58756; formula C20H33O7P2, charge -3; SMILES CC(C)=CCC/C(C)=C/CC/C(C)=C/CC/C(C)=C/COP(=O)([O-])OP(=O)([O-])[O-]
Right side:
- 2,3-bis-O-(geranylgeranyl)-sn-glycerol 1-phosphate [2,3-bis-O-(geranylgeranyl)-sn-glycerol 1-phosphate(2−)]: CHEBI:58837; formula C43H71O6P, charge -2; SMILES CC(C)=CCC/C(C)=C/CC/C(C)=C/CC/C(C)=C/COC[C@@H](COP(=O)([O-])[O-])OC/C=C(\C)CC/C=C(\C)CC/C=C(\C)CCC=C(C)C
- diphosphate [diphosphate(3−)]: CHEBI:33019; formula HO7P2, charge -3; SMILES O=P([O-])([O-])OP(=O)([O-])O
Reaction SMILES (left to right): CC(C)=CCC/C(C)=C/CC/C(C)=C/CC/C(C)=C/COC[C@H](O)COP(=O)([O-])[O-].CC(C)=CCC/C(C)=C/CC/C(C)=C/CC/C(C)=C/COP(=O)([O-])OP(=O)([O-])[O-]>>CC(C)=CCC/C(C)=C/CC/C(C)=C/CC/C(C)=C/COC[C@@H](COP(=O)([O-])[O-])OC/C=C(\C)CC/C=C(\C)CC/C=C(\C)CCC=C(C)C.O=P([O-])([O-])OP(=O)([O-])O
Status: approved, chemically balanced.

Enzymes curated in Swiss-Prot (40 proteins, 40 organisms):
- Archaeoglobus fulgidus (strain ATCC 49558 / DSM 4304 / JCM 9628 / NBRC 100126 / VC-16): AF_0404 (O29843; experimental; PMID:25219966)
- Methanothermobacter thermautotrophicus (strain ATCC 29096 / DSM 1053 / JCM 10044 / NBRC 100330 / Delta H) (Methanobacterium thermoautotrophicum): MTH_1098 (O27170; experimental)
- Saccharolobus solfataricus (strain ATCC 35092 / DSM 1617 / JCM 11322 / P2) (Sulfolobus solfataricus): ubiA-2 (Q9UWY6; experimental; PMID:15356000)
- Halobacterium salinarum (strain ATCC 29341 / DSM 671 / R1): OE_1921R (B0R3S1; by sequence model)
- Halobacterium salinarum (strain ATCC 700922 / JCM 11081 / NRC-1) (Halobacterium halobium): VNG_0610G (Q9HRP0; by sequence model)
- Haloquadratum walsbyi (strain DSM 16790 / HBSQ001): HQ_1884A (Q18J00; by sequence model)
- Hyperthermus butylicus (strain DSM 5456 / JCM 9403 / PLM1-5): Hbut_0025 (A2BIU7; by sequence model)
- Ignicoccus hospitalis (strain KIN4/I / DSM 18386 / JCM 14125): Igni_0416 (A8A9J7; by sequence model)
- Korarchaeum cryptofilum (strain OPF8): Kcr_1480 (B1L6Z7; by sequence model)
- Metallosphaera sedula (strain ATCC 51363 / DSM 5348 / JCM 9185 / NBRC 15509 / TH2): Msed_1933 (A4YI21; by sequence model)
- Methanobrevibacter smithii (strain ATCC 35061 / DSM 861 / OCM 144 / PS): Msm_0941 (A5ULR8; by sequence model)
- Methanocaldococcus jannaschii (strain ATCC 43067 / DSM 2661 / JAL-1 / JCM 10045 / NBRC 100440) (Methanococcus jannaschii): MJ0279 (Q57727; by sequence model)
- Methanococcoides burtonii (strain DSM 6242 / NBRC 107633 / OCM 468 / ACE-M): Mbur_1679 (Q12VF3; by sequence model)
- Methanococcus aeolicus (strain ATCC BAA-1280 / DSM 17508 / OCM 812 / Nankai-3): Maeo_1040 (A6UVU6; by sequence model)
- Methanococcus maripaludis (strain C5 / ATCC BAA-1333): MmarC5_1730 (A4G0P3; by sequence model)
- Methanococcus maripaludis (strain C6 / ATCC BAA-1332): MmarC6_0995 (A9A8Y7; by sequence model)
- Methanococcus maripaludis (strain C7 / ATCC BAA-1331): MmarC7_0950 (A6VHU1; by sequence model)
- Methanococcus maripaludis (strain DSM 14266 / JCM 13030 / NBRC 101832 / S2 / LL): MMP1677 (Q6LWN2; by sequence model)
- Methanococcus vannielii (strain ATCC 35089 / DSM 1224 / JCM 13029 / OCM 148 / SB): Mevan_0977 (A6UQV8; by sequence model)
- Methanocorpusculum labreanum (strain ATCC 43576 / DSM 4855 / Z): Mlab_0795 (A2SRL0; by sequence model)
- Methanoculleus marisnigri (strain ATCC 35101 / DSM 1498 / JR1): Memar_1697 (A3CW74; by sequence model)
- Methanopyrus kandleri (strain AV19 / DSM 6324 / JCM 9639 / NBRC 100938): MK0953 (Q8TWS9; by sequence model)
- Methanoregula boonei (strain DSM 21154 / JCM 14090 / 6A8): Mboo_1843 (A7I9E7; by sequence model)
- Methanosarcina acetivorans (strain ATCC 35395 / DSM 2834 / JCM 12185 / C2A): MA_0961 (Q8TS44; by sequence model)
- Methanosarcina barkeri (strain Fusaro / DSM 804): Mbar_A1863 (Q46BD9; by sequence model)
- Methanosarcina mazei (strain ATCC BAA-159 / DSM 3647 / Goe1 / Go1 / JCM 11833 / OCM 88) (Methanosarcina frisia): MM_2075 (Q8PV96; by sequence model)
- Methanosphaera stadtmanae (strain ATCC 43021 / DSM 3091 / JCM 11832 / MCB-3): Msp_0634 (Q2NGM1; by sequence model)
- Methanospirillum hungatei JF-1 (strain ATCC 27890 / DSM 864 / NBRC 100397 / JF-1): Mhun_0625 (Q2FN44; by sequence model)
- Methanothrix thermoacetophila (strain DSM 6194 / JCM 14653 / NBRC 101360 / PT) (Methanosaeta thermophila): Mthe_1142 (A0B8A0; by sequence model)
- Natronomonas pharaonis (strain ATCC 35678 / DSM 2160 / CIP 103997 / JCM 8858 / NBRC 14720 / NCIMB 2260 / Gabara) (Halobacterium pharaonis): NP_4470A (Q3INH7; by sequence model)
- Pyrococcus abyssi (strain GE5 / Orsay): PYRAB00300 (Q9V2P5; by sequence model)
- Pyrococcus furiosus (strain ATCC 43587 / DSM 3638 / JCM 8422 / Vc1): PF1963 (Q8TZM7; by sequence model)
- Pyrococcus horikoshii (strain ATCC 700860 / DSM 12428 / JCM 9974 / NBRC 100139 / OT-3): PH0027 (O57753; by sequence model)
- Sulfolobus acidocaldarius (strain ATCC 33909 / DSM 639 / JCM 8929 / NBRC 15157 / NCIMB 11770): Saci_1565 (Q4J8K2; by sequence model)
- Sulfurisphaera tokodaii (strain DSM 16993 / JCM 10545 / NBRC 100140 / 7) (Sulfolobus tokodaii): STK_14510 (Q971A3; by sequence model)
- Thermococcus gammatolerans (strain DSM 15229 / JCM 11827 / EJ3): TGAM_1764 (C5A1J7; by sequence model)
- Thermococcus kodakarensis (strain ATCC BAA-918 / JCM 12380 / KOD1) (Pyrococcus kodakaraensis (strain KOD1)): TK1957 (Q5JDN5; by sequence model)
- Thermococcus onnurineus (strain NA1): TON_1950 (B6YW76; by sequence model)
- Thermococcus sibiricus (strain DSM 12597 / MM 739): TSIB_0711 (C6A2C9; by sequence model)
- Thermofilum pendens (strain DSM 2475 / Hrk 5): Tpen_1449 (A1S066; by sequence model)

Literature: PMID:25219966, PMID:10960477, PMID:15356000

Enzyme classification: EC 2.5.1.42, geranylgeranylglycerol-phosphate geranylgeranyltransferase
Gene Ontology function: GO:0047295 geranylgeranylglycerol-phosphate geranylgeranyltransferase activity
Cross-references: MetaCyc 2.5.1.42-RXN; KEGG R04520
Rhea entry RHEA:18109.
